VPS33B interacts with NESG1 to suppress cell growth and cisplatin chemoresistance in ovarian cancer
VPS33B interacts with NESG1 to suppress cell growth and cisplatin chemoresistance in ovarian cancer. Yingxia Ning, et al. Cancer Sci. 2021 May;112(5):1785-1797. PMC8088924, F8

Potential signaling pathway driven by VPS33B interacting with NESG1 to suppress cell growth in OC
